Scn1b (MGI:MGI:98247)
GO-CAM causal activity model. Organism: Mus musculus.

Annotated activities:
- Scn1b acts causally upstream of or within neuronal action potential propagation [PMID 15102918]
- Scn1b acts causally upstream of or within positive regulation of neuron projection development [PMID 18354028]
- Scn1b acts causally upstream of or within corticospinal neuron axon guidance (occurs in central nervous system) [PMID 18354028]
- Scn1b acts causally upstream of or within axon guidance (occurs in cerebellum) [PMID 18354028]
- Scn1b acts causally upstream of or within locomotion [PMID 15102918]
- Scn1b has protein binding; input Cdh2; occurs in cardiac muscle cell; occurs in ventricle cardiac muscle [PMID 15272007]
- Scn1b has protein binding; input Ank2; occurs in cardiac muscle cell; occurs in ventricle cardiac muscle [PMID 15272007]
Other statements:
- Scn1b (located in T-tubule (part of cardiac muscle cell; part of atrium cardiac muscle)) [PMID 18178574]
- Scn1b (located in T-tubule (part of ventricle cardiac muscle; part of cardiac muscle cell)) [PMID 15272007]
- Scn1b (located in intercalated disc (part of atrium cardiac muscle; part of cardiac muscle cell)) [PMID 18178574]
- Scn1b (located in intercalated disc (part of cardiac muscle cell; part of ventricle cardiac muscle)) [PMID 15272007]
- Scn1b (located in node of Ranvier (part of sciatic nerve)) [PMID 15102918]
- Scn1b (part of sodium channel complex (located in cardiac muscle cell (part of ventricle cardiac muscle))) [PMID 15272007]